# FBXO30
Organism: Homo sapiens
Identifier: Q8TB52
Protein name: F-box only protein 30

Regulation collected from pathway and interaction resources:
1. ACVR1 (Activin receptor type-1) acts on FBXO30 [HPRD, PhosphoPoint; PMID 15761153]
2. AR (Androgen receptor) regulates transcription of FBXO30 [HTRIdb; PMID 20610535]
3. E2F4 (Transcription factor E2F4) regulates transcription of FBXO30 [HTRIdb; PMID 17531812]
4. FOXP3 (Forkhead box protein P3) regulates transcription of FBXO30 [HTRIdb; PMID 20554955]
5. Binding partners, no direction known: APC [SPIKE; PMID 20936779]

Intercellular roles and location: intracellular